Pathway figure: Endocytosis signaling pathway
Paper: Transcriptome Analysis and Discovery of Genes Involved in Immune Pathways from Coelomocytes of Sea Cucumber (Apostichopus japonicus) after Vibrio splendidus Challenge. Qiong Gao, et al. Int J Mol Sci. 2015 Jul;16(7):16347-16377. PMC4519954, Figure 13
Candidate Homo sapiens genes, from OCR of the figure and alias matching: ARF6, EGF, CBL, SMAD3, RHOA, LDLR, PI3, VPS45, EHD4, EHD3, STAM, VPS28, TSG101, VPS36, VPS25

Caption: Endocytosis signaling pathway. Red boxes represent up-regulated genes, and green boxes represent down-regulated genes.
